Pathway figure: The mechanism and magnificent background involved in this study
Paper: Exosomes derived from pancreatic cancer cells induce insulin resistance in C2C12 myotube cells through the PI3K/Akt/FoxO1 pathway. Lantian Wang, et al. Sci Rep. 2017;7:5384. PMC5511275, Figure 8
Automatic matches of the figure's words to Homo sapiens gene names (unchecked): SLC2A4, AKT1, AKT2, PIK3R6, PIK3CD, AKT3, PIK3R3, PIK3R4, PIK3R5, PIK3CG, SART3, PTEN, INSRR, IRS2, IRS4, PIK3CB, IRS1, PIK3CA

Caption: Schematic of the mechanism and magnificent background involved in this study. (A) Schematic of the insulin and PI3K/Akt signalling pathways. Dashed lines indicate a possible mechanism. (B) Schematic of the metabolic crosstalk between PC and skeletal muscle: ① UPS plays a key role in cancer patients’ experience of skeletal muscle loss; ② A close connection between the degree of severity of IR and progression of cancer cachexia; ③ IR exacerbates skeletal muscle degradation as cancer evolves, which produces amino acids for tumour proliferation; ④ Under the conditions of IR, overexpression of IRR and IGF-1 receptor in tumour cells promotes tumour growth.
